One subsystem of Haecon_GEMv05, a genome-scale metabolic model of Haemonchus contortus: 10 reactions and 3 genes.

reaction | equation | compartment | EC | gene rule | PMID
3- (4-Hydroxyphenyl-)Lactate Formation | 4-hydroxyphenylpyruvate + H+ + NADH -> NAD+ + 4-hydroxyphenyllactate | mitochondria | - | - | 11583838, 12232327
4-Hydroxycinnamate Formation | 4-hydroxyphenyllactate -> H2O + 4-coumarate | mitochondria | - | - | 11583838, 12232327
P-Coumaroyl Coenzyme A Formation | ATP + CoA + 4-coumarate -> AMP + PPi + 4-coumaroyl-CoA | mitochondria | 6.2.1.12 | - | 11583838, 12232327
4-Hydroxybenzoyl Coenzyme A Formation | CoA + H2O + NAD+ + 4-coumaroyl-CoA -> acetyl-CoA + H+ + NADH + 4-hydroxybenzoyl-CoA | mitochondria | - | - | 11583838, 12232327
4-Hydroxybenzoate Formation | H2O + 4-hydroxybenzoyl-CoA -> 4-hydroxybenzoate + CoA + H+ | mitochondria | - | - | 11583838, 12232327
Hydroxylation of 3-Decaprenyl-4-Hydroxybenzoate (NADH) | 3-decaprenyl-4-hydroxybenzoate + H+ + NADH + O2 -> 3,4-dihydroxy-5-all-trans-decaprenylbenzoate + H2O + NAD+ | mitochondria | - | - | 11051212
Ubiquinone Biosynthesis Monooxgenase Coq6 | 2-methoxy-6-(all-trans-decaprenyl)phenol + O2 -> H2O + 2-Decaprenyl-6-Methoxy-1,4-Benzoquinone | mitochondria | - | V3C99_015162 | 11051212, 1965190, 7380842
Ubiquinone Biosynthesis Methyltransferase Coq5 | SAM + 2-Decaprenyl-6-Methoxy-1,4-Benzoquinone -> H+ + SAH + 2-Decaprenyl-6-Methoxy-3-Methyl-1,4-Benzoquinone | mitochondria | - | - | 10777520, 1965190, 7380842
Ubiquinone Biosynthesis Coq7 | H+ + NADPH + O2 + 2-Decaprenyl-6-Methoxy-3-Methyl-1,4-Benzoquinone -> H2O + NADP+ + 2-Decaprenyl-5-Hydroxy-6-Methoxy-3-Methyl-1,4-Benzoquinone | mitochondria | 3.1.1.1 | V3C99_001636 | 11051212, 1965190, 7380842
Methyltransferase Coq3 | SAM + 2-Decaprenyl-5-Hydroxy-6-Methoxy-3-Methyl-1,4-Benzoquinone -> H+ + SAH + ubiquinone | mitochondria | - | V3C99_008716 | 10777520, 11051212, 1965190, 7380842

Subsystem: Ubiquinone synthesis